A KEGG ortholog group

[Functional classification]
* KEGG Orthology (KO) > Brite Hierarchies > Protein families: genetic information processing > Ribosome biogenesis
* KEGG Orthology (KO) > Brite Hierarchies > Protein families: genetic information processing > Mitochondrial biogenesis
* Ribosome biogenesis > Eukaryotic type > Other ribosome biogenesis factors
* Mitochondrial biogenesis > Mitochondrial DNA transcription, translation, and replication factors > Mitochondrial transcription and translation factors > Other mitochondrial DNA transcription and translation factors

The ortholog described above: mitochondrial GTPase 1
KEGG ortholog K19828
Symbol: MTG1

[Genes in model organisms]
* Homo sapiens (human): MTG1
* Mus musculus (house mouse): Mtg1
* Drosophila melanogaster (fruit fly): CG17141
* Caenorhabditis elegans (nematode): mtg-1
* Saccharomyces cerevisiae (budding yeast): MTG1
* Arabidopsis thaliana (thale cress): AT2G41670, EMB3129, AT4G10650
* Rattus norvegicus (rat): Mtg1
* Danio rerio (zebrafish): mtg1
* Schizosaccharomyces pombe (fission yeast): mtg1
* Oryza sativa japonica (Japanese rice): 4338877, 4350437

[Cross-references]
* COG: COG1161

[References]
* Barrientos A et al. MTG1 codes for a conserved protein required for mitochondrial translation. Mol Biol Cell 14:2292-302 (2003) doi:10.1091/mbc.E02-10-0636
